Reaction: NADPH + 4-Nitroacetophenone <-> NADP+ + 1-(4-Nitrophenyl)ethanol (SABIO-RK)

Mesocricetus auratus: carbonyl reductase (NADPH) (EC 1.1.1.184).
  - NADPH + 4-Nitroacetophenone => 1-(4-Nitrophenyl)ethanol + NADP+; rate law Michaelis-Menten; recombinant; pH 7, 25 °C; Vmax/Km(NADPH) 1.967 katal M^-1 g^-1, Vmax 0.000155 katal g^-1, concentration(NADPH) 0.0001 M, concentration(4-Nitroacetophenone) 0.0002 M, Km(NADPH) 7.9e-05 M
  - 4-Nitroacetophenone + NADPH => NADP+ + 1-(4-Nitrophenyl)ethanol; rate law Michaelis-Menten; recombinant; pH 7, 25 °C; concentration(4-Nitroacetophenone) 0.0002 M, Vmax 0.000155 katal g^-1, Km(4-Nitroacetophenone) 1.3e-05 M, concentration(NADPH) 0.0001 M
Mus musculus: carbonyl reductase (NADPH) (EC 1.1.1.184).
  - NADPH + 4-Nitroacetophenone => NADP+ + 1-(4-Nitrophenyl)ethanol; rate law Michaelis-Menten; pH 7, 25 °C; Vmax/Km(4-Nitroacetophenone) 2.767 katal M^-1 g^-1, Km(4-Nitroacetophenone) 1.5e-05 M, Vmax 4.167e-05 katal g^-1, concentration(NADPH) 0.0001 M